Regulon: Irr regulon
Organism: Nitrobacter winogradskyi Nb-255
Source: RegPrecise 3
Regulator type: Transcription factor
Regulation mode: repressor
Size: 3 genes in 3 operons
Method: comparative genomics reconstruction; positions are relative to the first gene's start codon
Biological process: Iron homeostasis
Effector: Heme
Regulator family: FUR
Regulator locus tag: Nwi_0035
Regulog: Irr - Rhizobiales

Regulated operons:
- bfr. Site: GATTTAGAAGTATTCTAAATT at -81 (score 5.9). Genes: bfr (Nwi_2475): Bacterioferritin.
- bfd. Site: AGTTTGGAATAGCTTGAAACA at -100 (score 5.1). Genes: bfd (Nwi_2476): [2Fe-2S]-binding protein, bacterioferritin.
- Nwi_0035. Site: AGTTTTGAGCCATTCTAGTTG at -112 (score 4.6). Genes: Nwi_0035: Iron-responsive regulator Irr.
